MNXR165442: isoleucine--tRNA ligase

Reaction: tRNA(Ile) (MNXM1091276) + ATP (MNXM3) + L-isoleucine (MNXM728337) = diphosphate (MNXM11) + AMP (MNXM728294) + L-Isoleucyl-tRNA(Ile) (MNXM741224)
Not balanced or not checked.
Compounds:
- tRNA(Ile) (MNXM1091276; rheaG:9666)
- ATP (MNXM3; chebi:30616), C10H12N5O13P3, charge -4, SMILES NC1=NC=NC2=C1N=CN2[C@@H]1O[C@H](COP(=O)([O-])OP(=O)([O-])OP(=O)([O-])[O-])[C@@H](O)[C@H]1O
- L-isoleucine (MNXM728337; chebi:58045), C6H13NO2, charge 0, SMILES CC[C@H](C)[C@H]([NH3+])C(=O)[O-]
- diphosphate (MNXM11; chebi:33019), HO7P2, charge -3, SMILES [H]OP(=O)([O-])OP(=O)([O-])[O-]
- AMP (MNXM728294; chebi:456215), C10H12N5O7P, charge -2, SMILES NC1=NC=NC2=C1N=CN2[C@@H]1O[C@H](COP(=O)([O-])[O-])[C@@H](O)[C@H]1O
- L-Isoleucyl-tRNA(Ile) (MNXM741224; biggM:iletrna), C16H24N6O4*, charge 1, SMILES [*]CC1OC(N2C=NC3=C2N=CN=C3N)C(OC(=O)C([NH3+])C(C)CC)C1O
EC numbers: 6.1.1.5 (isoleucine--tRNA ligase)

The same reaction in each source database:
- Rhea 11060: tRNA(Ile) + L-isoleucine + ATP = L-isoleucyl-tRNA(Ile) + AMP + diphosphate
